MNXR168017: phylloquinone omega-hydroxylase

Reaction: reduced [NADPH--hemoprotein reductase] (MNXM1090405) + menaquinone-4 (MNXM1371049) + O2 (MNXM735438) = oxidized [NADPH--hemoprotein reductase] (MNXM1090406) + omega-hydroxymenaquinone-4 (MNXM147247) + H2O (WATER)
Not balanced or not checked.
Compounds:
- reduced [NADPH--hemoprotein reductase] (MNXM1090405; rheaG:11964)
- menaquinone-4 (MNXM1371049; chebi:78277), C31H40O2, charge 0, SMILES CC(C)=CCC/C(C)=C/CC/C(C)=C/CC/C(C)=C/CC1=C(C)C(=O)C2=C(C=CC=C2)C1=O
- O2 (MNXM735438; chebi:15379), O2, charge 0, SMILES O=O
- oxidized [NADPH--hemoprotein reductase] (MNXM1090406; rheaG:11965)
- omega-hydroxymenaquinone-4 (MNXM147247; chebi:78278), C31H40O3, charge 0, SMILES CC1=C(C/C=C(\C)CC/C=C(\C)CC/C=C(\C)CC/C=C(\C)CO)C(=O)C2=C(C=CC=C2)C1=O
- H2O (WATER; mnx:WATER), H2O, charge 0, SMILES [H]O[H]
EC numbers: 1.14.14.78 (phylloquinone omega-hydroxylase)

The same reaction in each source database:
- Rhea 41520: menaquinone-4 + reduced [NADPH--hemoprotein reductase] + O2 = omega-hydroxymenaquinone-4 + oxidized [NADPH--hemoprotein reductase] + H2O + H(+)
